Pathway figure: KLF10 in cardiac fibrosis
Paper: New Insights into the Role of KLF10 in Tissue Fibrosis. Uzma Yaseen, et al. Int J Mol Sci. 2024 Jan;25(2). PMC10816924, F7
Possible Homo sapiens genes, matched automatically to the figure's text: KLF10, BCL2, BAX, PTTG1, HDAC1, IL9

Caption: Role of KLF10 in cardiac fibrosis. KLF10 protects against cardiac fibrosis through the suppression of PTTG1, MCP1, and IL-9. KLF10 promotes cardiac fibrosis through BCL2/Bax signaling pathway
